EC 2.3.2.13: protein-glutamine gamma-glutamyltransferase (BRENDA) (part 14 of 15)
Reaction: protein glutamine + alkylamine = protein N5-alkylglutamine + NH3

Akbar, A.; McNeil, N.M.R.; Albert, M.R.; Ta, V.; Adhikary, G.; Bourgeois, K.; Eckert, R.L.; Keillor, J.W. Structure-activity relationships of potent, targeted covalent inhibitors that abolish both the transamidation and GTP binding activities of human tissue transglutaminase (2017), J. Med. Chem., 60, 7910-7927 .
Organisms: Homo sapiens
Natural substrates and products: protein glutamine + alkylamine -> protein N5-alkylglutamine + NH3
Metals and ions: Ca2+ (required, hTG2 is allosterically modulated by calcium ions)
Inhibitors (-): (2S)-2-[[(benzyloxy)carbonyl]amino]-4-[(prop-2-enoyl)amino]butanoic acid; benzyl [(2S)-1-(4-acetylpiperazin-1-yl)-1-oxo-6-[(prop-2-enoyl)amino]hexan-2-yl]carbamate; benzyl [(2S)-1-(4-benzoylpiperazin-1-yl)-1-oxo-6-[(prop-2-enoyl)amino]hexan-2-yl]carbamate; benzyl [(2S)-1-(morpholin-4-yl)-1-oxo-6-[(prop-2-enoyl)amino]hexan-2-yl]carbamate; benzyl [(2S)-1-oxo-1-[4-(phenylacetyl)piperazin-1-yl]-6-[(prop-2-enoyl)amino]hexan-2-yl]carbamate; benzyl [(2S)-1-oxo-1-[4-(phenylmethanesulfonyl)piperazin-1-yl]-6-[(prop-2-enoyl)amino]hexan-2-yl]carbamate; benzyl [(2S)-1-oxo-1-[4-(propane-2-sulfonyl)piperazin-1-yl]-6-[(prop-2-enoyl)amino]hexan-2-yl]carbamate; benzyl [(2S)-1-oxo-6-[(prop-2-enoyl)amino]-1-[4-(pyridine-2-carbonyl)piperazin-1-yl]hexan-2-yl]carbamate; benzyl [(2S)-1-oxo-6-[(prop-2-enoyl)amino]-1-[4-(pyridine-3-carbonyl)piperazin-1-yl]hexan-2-yl]carbamate; benzyl [(2S)-1-oxo-6-[(prop-2-enoyl)amino]-1-[4-(pyridine-4-carbonyl)piperazin-1-yl]hexan-2-yl]carbamate; benzyl [(2S)-1-oxo-6-[(prop-2-enoyl)amino]-1-[4-(thiophene-2-sulfonyl)piperazin-1-yl]hexan-2-yl]carbamate; benzyl [(2S)-1-[(2-aminoethyl)[5-(dimethylamino)naphthalene-1-sulfonyl]amino]-1-oxo-6-[(prop-2-enoyl)amino]hexan-2-yl]carbamate; benzyl [(2S)-1-[(3-aminopropyl)[5-(dimethylamino)naphthalene-1-sulfonyl]amino]-1-oxo-6-[(prop-2-enoyl)amino]hexan-2-yl]carbamate; benzyl [(2S)-1-[(4-aminobutyl)[5-(dimethylamino)naphthalene-1-sulfonyl]amino]-1-oxo-6-[(prop-2-enoyl)amino]hexan-2-yl]carbamate; benzyl [(2S)-1-[4-(2-chlorophenyl)piperazin-1-yl]-1-oxo-6-[(prop-2-enoyl)amino]hexan-2-yl]carbamate; benzyl [(2S)-1-[4-(7-hydroxy-2-oxo-2H-1-benzopyran-3-carbonyl)piperazin-1-yl]-1-oxo-6-[(prop-2-enoyl)amino]hexan-2-yl]carbamate (i.e. VA5); benzyl [(2S)-1-[4-(benzenesulfonyl)piperazin-1-yl]-1-oxo-6-[(prop-2-enoyl)amino]hexan-2-yl]carbamate; benzyl [(2S)-1-[4-(cyclohexanesulfonyl)piperazin-1-yl]-1-oxo-6-[(prop-2-enoyl)amino]hexan-2-yl]carbamate; benzyl [(2S)-1-[4-(ethanesulfonyl)piperazin-1-yl]-1-oxo-6-[(prop-2-enoyl)amino]hexan-2-yl]carbamate; benzyl [(2S)-1-[4-(methanesulfonyl)piperazin-1-yl]-1-oxo-6-[(prop-2-enoyl)amino]hexan-2-yl]carbamate; benzyl [(2S)-1-[4-(naphthalene-1-carbonyl)piperazin-1-yl]-1-oxo-6-[(prop-2-enoyl)amino]hexan-2-yl]carbamate; benzyl [(2S)-1-[4-(naphthalene-1-sulfonyl)piperazin-1-yl]-1-oxo-6-[(prop-2-enoyl)amino]hexan-2-yl]carbamate; benzyl [(2S)-1-[4-(naphthalene-2-carbonyl)piperazin-1-yl]-1-oxo-6-[(prop-2-enoyl)amino]hexan-2-yl]carbamate; benzyl [(2S)-1-[4-(naphthalene-2-sulfonyl)piperazin-1-yl]-1-oxo-6-[(prop-2-enoyl)amino]hexan-2-yl]carbamate; benzyl [(2S)-1-[4-[5-(dimethylamino)naphthalene-1-sulfonyl]piperazin-1-yl]-1-oxo-5-[(prop-2-enoyl)amino]pentan-2-yl]carbamate; benzyl [(2S)-1-[4-[5-(dimethylamino)naphthalene-1-sulfonyl]piperazin-1-yl]-1-oxo-6-[(prop-2-enoyl)amino]hexan-2-yl]carbamate; benzyl [(9S)-19-[[5-(dimethylamino)naphthalene-1-sulfonyl]amino]-3,10-dioxo-14,17-dioxa-4,11-diazanonadec-1-en-9-yl]carbamate; methyl N2-[(benzyloxy)carbonyl]-N6-(prop-2-enoyl)-L-lysylglycinate; efficient site-specific antibody-drug conjugation by engineering a nature-derived recognition tag for microbial transglutaminase, overview. Synthesis and evaluation of series of targeted covalent inhibitors (TCIs) whose structure is based on a Cbz-Lys scaffold, the irreversible inhibitors block both the transamidation and GTP-binding activities of hTG2, structure-activity relationship (SAR) study and docking study using crystal structure PDB ID 2Q3Z. Isozyme selectivity. No inhibition by benzyl [(2S)-1-[4-[5-(dimethylamino)naphthalene-1-sulfonyl]piperazin-1-yl]-1-oxo-3-[(prop-2-enoyl)amino]propan-2-yl]carbamate and benzyl [(2S)-1-[4-[5-(dimethylamino)naphthalene-1-sulfonyl]piperazin-1-yl]-1-oxo-4-[(prop-2-enoyl)amino]butan-2-yl]carbamate; N,N-dimethyl-5-(piperazine-1-sulfonyl)naphthalen-1-amine; N-(2-aminoethyl)-5-(dimethylamino)naphthalene-1-sulfonamide; N-(3-aminopropyl)-5-(dimethylamino)naphthalene-1-sulfonamide; N-(4-aminobutyl)-5-(dimethylamino)naphthalene-1-sulfonamide
Inhibitors (-): N-[(benzyloxy)carbonyl]-3-[(prop-2-enoyl)amino]-L-alanine; N2-[(benzyloxy)carbonyl]-N5-prop-2-enoyl-L-ornithine; N2-[(benzyloxy)carbonyl]-N6-(prop-2-enoyl)-L-lysylglycine; N2-[(benzyloxy)carbonyl]-N6-prop-2-enoyl-L-lysinamide; N2-[(benzyloxy)carbonyl]-N6-prop-2-enoyl-L-lysine; VA4 (the inhibitor also inhibits epidermal cancer stem cell invasion with an EC50 of 0.0039 mM)
Ki: inhibition kinetic analysis; 0.0064 mM for benzyl [(2S)-1-[4-(methanesulfonyl)piperazin-1-yl]-1-oxo-6-[(prop-2-enoyl)amino]hexan-2-yl]carbamate (pH 6.5, 25°C); 0.0067 mM for benzyl [(2S)-1-[4-(naphthalene-2-sulfonyl)piperazin-1-yl]-1-oxo-6-[(prop-2-enoyl)amino]hexan-2-yl]carbamate (pH 6.5, 25°C); 0.0088 mM for benzyl [(2S)-1-[4-(benzenesulfonyl)piperazin-1-yl]-1-oxo-6-[(prop-2-enoyl)amino]hexan-2-yl]carbamate (pH 6.5, 25°C); 0.0089 mM for benzyl [(2S)-1-[4-(naphthalene-1-carbonyl)piperazin-1-yl]-1-oxo-6-[(prop-2-enoyl)amino]hexan-2-yl]carbamate (pH 6.5, 25°C); 0.0091 mM for benzyl [(2S)-1-oxo-1-[4-(propane-2-sulfonyl)piperazin-1-yl]-6-[(prop-2-enoyl)amino]hexan-2-yl]carbamate (pH 6.5, 25°C); 0.0104 mM for benzyl [(2S)-1-[4-(naphthalene-1-sulfonyl)piperazin-1-yl]-1-oxo-6-[(prop-2-enoyl)amino]hexan-2-yl]carbamate (pH 6.5, 25°C); 0.011 mM for benzyl [(2S)-1-[4-(cyclohexanesulfonyl)piperazin-1-yl]-1-oxo-6-[(prop-2-enoyl)amino]hexan-2-yl]carbamate (pH 6.5, 25°C); 0.0129 mM for benzyl [(2S)-1-[4-[5-(dimethylamino)naphthalene-1-sulfonyl]piperazin-1-yl]-1-oxo-6-[(prop-2-enoyl)amino]hexan-2-yl]carbamate (pH 6.5, 25°C); 0.0134 mM for benzyl [(2S)-1-[4-(naphthalene-2-carbonyl)piperazin-1-yl]-1-oxo-6-[(prop-2-enoyl)amino]hexan-2-yl]carbamate (pH 6.5, 25°C); 0.0147 mM for benzyl [(2S)-1-oxo-1-[4-(phenylmethanesulfonyl)piperazin-1-yl]-6-[(prop-2-enoyl)amino]hexan-2-yl]carbamate (pH 6.5, 25°C); 0.02 mM for benzyl [(2S)-1-oxo-1-[4-(phenylacetyl)piperazin-1-yl]-6-[(prop-2-enoyl)amino]hexan-2-yl]carbamate (pH 6.5, 25°C); 0.0235 mM for benzyl [(2S)-1-[(2-aminoethyl)[5-(dimethylamino)naphthalene-1-sulfonyl]amino]-1-oxo-6-[(prop-2-enoyl)amino]hexan-2-yl]carbamate (pH 6.5, 25°C); 0.0271 mM for benzyl [(2S)-1-[(4-aminobutyl)[5-(dimethylamino)naphthalene-1-sulfonyl]amino]-1-oxo-6-[(prop-2-enoyl)amino]hexan-2-yl]carbamate (pH 6.5, 25°C); 0.0305 mM for benzyl [(2S)-1-[(3-aminopropyl)[5-(dimethylamino)naphthalene-1-sulfonyl]amino]-1-oxo-6-[(prop-2-enoyl)amino]hexan-2-yl]carbamate (pH 6.5, 25°C); 0.0339 mM for benzyl [(9S)-19-[[5-(dimethylamino)naphthalene-1-sulfonyl]amino]-3,10-dioxo-14,17-dioxa-4,11-diazanonadec-1-en-9-yl]carbamate (pH 6.5, 25°C); 0.0351 mM for N2-[(benzyloxy)carbonyl]-N6-prop-2-enoyl-L-lysinamide (pH 6.5, 25°C); 0.036 mM for benzyl [(2S)-1-[4-(ethanesulfonyl)piperazin-1-yl]-1-oxo-6-[(prop-2-enoyl)amino]hexan-2-yl]carbamate (pH 6.5, 25°C); 0.0366 mM for benzyl [(2S)-1-(4-benzoylpiperazin-1-yl)-1-oxo-6-[(prop-2-enoyl)amino]hexan-2-yl]carbamate (pH 6.5, 25°C); 0.04 mM for methyl N2-[(benzyloxy)carbonyl]-N6-(prop-2-enoyl)-L-lysylglycinate (pH 6.5, 25°C); 0.0401 mM for benzyl [(2S)-1-oxo-6-[(prop-2-enoyl)amino]-1-[4-(thiophene-2-sulfonyl)piperazin-1-yl]hexan-2-yl]carbamate (pH 6.5, 25°C); 0.0477 mM for benzyl [(2S)-1-[4-[5-(dimethylamino)naphthalene-1-sulfonyl]piperazin-1-yl]-1-oxo-5-[(prop-2-enoyl)amino]pentan-2-yl]carbamate (pH 6.5, 25°C); 0.0481 mM for N2-[(benzyloxy)carbonyl]-N6-(prop-2-enoyl)-L-lysylglycine (pH 6.5, 25°C); 0.0521 mM for benzyl [(2S)-1-(4-acetylpiperazin-1-yl)-1-oxo-6-[(prop-2-enoyl)amino]hexan-2-yl]carbamate (pH 6.5, 25°C); 0.0603 mM for N2-[(benzyloxy)carbonyl]-N6-prop-2-enoyl-L-lysine (pH 6.5, 25°C)
Function: in the open active conformation, the catalytic core, which contains the catalytic triad Cys277, His335, and Asp358, is accessible and capable of catalyzing the formation of isopeptide bonds (cross-links) between peptide bound Gln and Lys residues. The cross-linking activity is also referred to as transamidation and occurs via a ping-pong mechanism. First, the nucleophilic active site thiolate (Cys277) attacks an acyl donor substrate (i.e. a peptide-bound Gln residue) resulting in the release of one equivalent of ammonia and the formation of the intermediate thioester. Subsequently, the thiolate is regenerated by nucleophilic attack of an acyl acceptor substrate (i.e. a peptide-bound Lys residue) to afford the isopeptide product, or the thioester is cleaved by water to afford the deamidated (or hydrolysis) product. Upon GTP binding, hTG2 primarily adopts a closed or compact conformation where the catalytic Cys277 becomes inaccessible; physiological function (human tissue transglutaminase (hTG2) is a multifunctional enzyme. It is primarily known for its calcium-dependent transamidation activity that leads to formation of an isopeptide bond between glutamine and lysine residues found on the surface of proteins, but it is also a GTP binding protein. hTG2 function is tightly regulated by the presence of specific allosteric and redox regulators. Enzyme hTG2 is allosterically modulated by calcium ions and redox proteins to primarily exist in an open or extended conformation that is catalytically active when specific disulfide bonds are reduced. Intracellularly, hTG2 is regulated by guanidine-containing nucleotides, such as GTP that bind hTG2 at a site remote from the catalytic active site. The enzyme is implicated in several disease processes)
Localisation: extracellular (extracellular matrix); plasma membrane
Source tissue: hTG2 is a ubiquitously expressed enzyme
Variants: efficient site-specific antibody-drug conjugation by engineering a nature-derived recognition tag for microbial transglutaminase, overview
pH optimum: 6.5-7 (assay at)
Temperature optimum: 25 °C (assay at)
Names used: hTG2; microbial transglutaminase; tissue transglutaminase

Wodtke, R.; Hauser, C.; Ruiz-Gomez, G.; Jaeckel, E.; Bauer, D.; Lohse, M.; Wong, A.; Pufe, J.; Ludwig, F.A.; Fischer, S.; Hauser, S.; Greif, D.; Pisabarro, M.T.; Pietzsch, J.; Pietsch, M.; Loeser, R. Nepsilon-acryloyllysine piperazides as irreversible inhibitors of transglutaminase 2 synthesis, structure-activity relationships, and pharmacokinetic profiling (2018), J. Med. Chem., 61, 4528-4560 .
Organisms: Cavia porcellus, Homo sapiens, Mus musculus
Protein: Tgm2 (H0VXN6) [Cavia porcellus]; TGM6 (O95932), F13A1 (P00488), TGM2 (P21980), TGM1 (P22735), TGM3 (Q08188) [Homo sapiens]; Tgm2 (P21981) [Mus musculus]
Natural substrates and products: protein glutamine + alkylamine -> protein N5-alkylglutamine + NH3 [Homo sapiens, Cavia porcellus, Mus musculus]
Substrates and products: measurement of enzyme-catalyzed hydrolysis reactions of water-soluble fluorogenic acyl donor Z-Glu(HMC)-Gly-OH [Homo sapiens, Cavia porcellus, Mus musculus]
Metals and ions: Ca2+ (required) [Homo sapiens, Cavia porcellus, Mus musculus]
Inhibitors (-): 1-(6-methylpyridin-2-yl)piperazine [Cavia porcellus, Homo sapiens]; 1-(6-nitropyridin-3-yl)piperazine [Cavia porcellus, Homo sapiens]; 3-iodo-N-[(2S)-1-[4-(6-methylpyridin-2-yl)piperazin-1-yl]-1-oxo-6-[(prop-2-enoyl)amino]hexan-2-yl]benzamide [Cavia porcellus, Homo sapiens]; 4-fluoro-N-[(2S)-1-[4-(6-methylpyridin-2-yl)piperazin-1-yl]-1-oxo-6-[(prop-2-enoyl)amino]hexan-2-yl]benzamide [Cavia porcellus, Homo sapiens]; 4-fluoro-N-[(2S)-1-[4-(6-nitropyridin-3-yl)piperazin-1-yl]-1-oxo-6-[(prop-2-enoyl)amino]hexan-2-yl]benzamide [Cavia porcellus, Homo sapiens]; 5-[4-[N2-(phenylacetyl)-N6-(prop-2-enoyl)-L-lysyl]piperazin-1-yl]pyridine-2-carboxamide [Cavia porcellus, Homo sapiens]; 5-[4-[N2-(phenylacetyl)-N6-(prop-2-enoyl)-L-lysyl]piperazin-1-yl]pyridine-2-carboxylic acid [Cavia porcellus, Homo sapiens]; methyl 5-[4-[N2-(phenylacetyl)-N6-(prop-2-enoyl)-L-lysyl]piperazin-1-yl]pyridine-2-carboxylate [Cavia porcellus, Homo sapiens]; Nepsilon-acryloyllysine piperazides as irreversible inhibitors of transglutaminase 2, synthesis, structure-activity relationships, and pharmacokinetic profiling, overview. No inhibition by N-[(5R)-6-[4-(6-methylpyridin-2-yl)piperazin-1-yl]-6-oxo-5-(2-phenylacetamido)hexyl]prop-2-enamide [Cavia porcellus, Homo sapiens]; N,N-dimethyl-5-(piperazine-1-sulfonyl)naphthalen-1-amine [Cavia porcellus, Homo sapiens]; N-[(5S)-5-(2-cyclohexylacetamido)-6-[4-(6-methylpyridin-2-yl)piperazin-1-yl]-6-oxohexyl]prop-2-enamide [Cavia porcellus, Homo sapiens]; N-[(5S)-5-[2-(2-fluorophenyl)acetamido]-6-[4-(6-methylpyridin-2-yl)piperazin-1-yl]-6-oxohexyl]prop-2-enamide [Cavia porcellus, Homo sapiens]; N-[(5S)-5-[2-(2-fluorophenyl)acetamido]-6-[4-(6-nitropyridin-3-yl)piperazin-1-yl]-6-oxohexyl]prop-2-enamide [Cavia porcellus, Homo sapiens]; N-[(5S)-5-[2-(3-fluorophenyl)acetamido]-6-[4-(6-methylpyridin-2-yl)piperazin-1-yl]-6-oxohexyl]prop-2-enamide [Cavia porcellus, Homo sapiens]; N-[(5S)-5-[2-(4-bromophenyl)acetamido]-6-[4-(6-methylpyridin-2-yl)piperazin-1-yl]-6-oxohexyl]prop-2-enamide [Cavia porcellus, Homo sapiens]; N-[(5S)-5-[2-(4-chlorophenyl)acetamido]-6-[4-(6-methylpyridin-2-yl)piperazin-1-yl]-6-oxohexyl]prop-2-enamide [Cavia porcellus, Homo sapiens]; N-[(5S)-5-[2-(4-fluorophenyl)acetamido]-6-[4-(6-methylpyridin-2-yl)piperazin-1-yl]-6-oxohexyl]prop-2-enamide [Cavia porcellus, Homo sapiens]; N-[(5S)-5-[2-(4-fluorophenyl)acetamido]-6-[4-(6-nitropyridin-3-yl)piperazin-1-yl]-6-oxohexyl]prop-2-enamide [Cavia porcellus, Homo sapiens]; N-[(5S)-5-[2-(4-iodophenyl)acetamido]-6-[4-(6-methylpyridin-2-yl)piperazin-1-yl]-6-oxohexyl]prop-2-enamide [Cavia porcellus, Homo sapiens]; N-[(5S)-5-[2-(4-methylphenyl)acetamido]-6-[4-(6-methylpyridin-2-yl)piperazin-1-yl]-6-oxohexyl]prop-2-enamide [Cavia porcellus, Homo sapiens]; N-[(5S)-5-[[(4-fluorophenyl)carbamothioyl]amino]-6-[4-(6-methylpyridin-2-yl)piperazin-1-yl]-6-oxohexyl]prop-2-enamide [Cavia porcellus, Homo sapiens]; N-[(5S)-5-[[(4-fluorophenyl)carbamoyl]amino]-6-[4-(6-methylpyridin-2-yl)piperazin-1-yl]-6-oxohexyl]prop-2-enamide [Cavia porcellus, Homo sapiens]; N-[(5S)-5-[[(4-fluorophenyl)methyl]amino]-6-[4-(6-methylpyridin-2-yl)piperazin-1-yl]-6-oxohexyl]prop-2-enamide [Cavia porcellus, Homo sapiens]; N-[(5S)-5-[[5-(dimethylamino)naphthalene-1-sulfonyl]amino]-6-[4-(6-methylpyridin-2-yl)piperazin-1-yl]-6-oxohexyl]prop-2-enamide [Cavia porcellus, Homo sapiens]; N-[(5S)-6-oxo-5-(2-phenylacetamido)-6-(4-phenylpiperazin-1-yl)hexyl]prop-2-enamide [Cavia porcellus, Homo sapiens]; N-[(5S)-6-oxo-5-(2-phenylacetamido)-6-[4-(6-phenylpyridin-2-yl)piperazin-1-yl]hexyl]prop-2-enamide [Cavia porcellus, Homo sapiens]; N-[(5S)-6-oxo-5-(2-phenylacetamido)-6-[4-(pyridin-2-yl)piperazin-1-yl]hexyl]prop-2-enamide [Cavia porcellus, Homo sapiens]; N-[(5S)-6-oxo-5-(2-phenylacetamido)-6-[4-(pyridin-3-yl)piperazin-1-yl]hexyl]prop-2-enamide [Cavia porcellus, Homo sapiens]; N-[(5S)-6-oxo-5-(2-phenylacetamido)-6-[4-(pyridin-4-yl)piperazin-1-yl]hexyl]prop-2-enamide [Cavia porcellus, Homo sapiens]; N-[(5S)-6-oxo-5-(2-phenylacetamido)-6-[4-[6-(trifluoromethyl)pyridin-3-yl]piperazin-1-yl]hexyl]prop-2-enamide [Cavia porcellus, Homo sapiens]
Inhibitors (-): N-[(5S)-6-oxo-6-[4-(6-phenylpyridin-2-yl)piperazin-1-yl]-5-(2,2,2-trifluoroacetamido)hexyl]prop-2-enamide [Cavia porcellus, Homo sapiens]; N-[(5S)-6-[4-(3-methylphenyl)piperazin-1-yl]-6-oxo-5-(2-phenylacetamido)hexyl]prop-2-enamide [Cavia porcellus, Homo sapiens]; N-[(5S)-6-[4-(4-fluorobenzoyl)piperazin-1-yl]-6-oxo-5-(2-phenylacetamido)hexyl]prop-2-enamide [Cavia porcellus, Homo sapiens]; N-[(5S)-6-[4-(4-nitrobenzoyl)piperazin-1-yl]-6-oxo-5-(2-phenylacetamido)hexyl]prop-2-enamide [Cavia porcellus, Homo sapiens]; N-[(5S)-6-[4-(4-nitrophenyl)piperazin-1-yl]-6-oxo-5-(2-phenylacetamido)hexyl]prop-2-enamide [Cavia porcellus, Homo sapiens]; N-[(5S)-6-[4-(6-bromopyridin-2-yl)piperazin-1-yl]-6-oxo-5-(2-phenylacetamido)hexyl]prop-2-enamide [Cavia porcellus, Homo sapiens]; N-[(5S)-6-[4-(6-chloropyridin-2-yl)piperazin-1-yl]-6-oxo-5-(2-phenylacetamido)hexyl]prop-2-enamide [Cavia porcellus, Homo sapiens]; N-[(5S)-6-[4-(6-chloropyridine-2-carbonyl)piperazin-1-yl]-6-oxo-5-(2-phenylacetamido)hexyl]prop-2-enamide [Cavia porcellus, Homo sapiens]; N-[(5S)-6-[4-(6-fluoropyridin-2-yl)piperazin-1-yl]-6-oxo-5-(2-phenylacetamido)hexyl]prop-2-enamide (determination of the thermodynamic solubility of the compound) [Cavia porcellus, Homo sapiens]; N-[(5S)-6-[4-(6-fluoropyridin-3-yl)piperazin-1-yl]-6-oxo-5-(2-phenylacetamido)hexyl]prop-2-enamide [Cavia porcellus, Homo sapiens]; N-[(5S)-6-[4-(6-iodopyridin-2-yl)piperazin-1-yl]-6-oxo-5-(2-phenylacetamido)hexyl]prop-2-enamide [Cavia porcellus, Homo sapiens]; N-[(5S)-6-[4-(6-methylpyridin-2-yl)piperazin-1-yl]-6-oxo-5-(2-phenylacetamido)hexyl]prop-2-enamide (reversible inhibitor) [Cavia porcellus, Homo sapiens]; N-[(5S)-6-[4-(6-methylpyridin-2-yl)piperazin-1-yl]-6-oxo-5-[(phenylcarbamothioyl)amino]hexyl]prop-2-enamide [Cavia porcellus, Homo sapiens]; N-[(5S)-6-[4-(6-methylpyridin-2-yl)piperazin-1-yl]-6-oxo-5-[(phenylcarbamoyl)amino]hexyl]prop-2-enamide [Cavia porcellus, Homo sapiens]; N-[(5S)-6-[4-(6-methylpyridin-2-yl)piperazin-1-yl]-6-oxo-5-[(phenylmethanesulfonyl)amino]hexyl]prop-2-enamide [Cavia porcellus, Homo sapiens]; N-[(5S)-6-[4-(6-methylpyridin-2-yl)piperazin-1-yl]-6-oxo-5-[2-(pyridin-2-yl)acetamido]hexyl]prop-2-enamide [Cavia porcellus, Homo sapiens]; N-[(5S)-6-[4-(6-methylpyridin-2-yl)piperazin-1-yl]-6-oxo-5-[2-(thiophen-2-yl)acetamido]hexyl]prop-2-enamide [Cavia porcellus, Homo sapiens]; N-[(5S)-6-[4-(6-methylpyridin-2-yl)piperazin-1-yl]-6-oxo-5-[2-(thiophen-3-yl)acetamido]hexyl]prop-2-enamide [Cavia porcellus, Homo sapiens]; N-[(5S)-6-[4-(6-nitropyridin-2-yl)piperazin-1-yl]-6-oxo-5-(2-phenylacetamido)hexyl]prop-2-enamide (determination of the thermodynamic solubility of the compound) [Cavia porcellus, Homo sapiens]; N-[(5S)-6-[4-(6-nitropyridin-2-yl)piperazin-1-yl]-6-oxo-5-(2-phenylacetamido)hexyl]prop-2-enamide [Mus musculus]; N-[(5S)-6-[4-(6-nitropyridin-3-yl)piperazin-1-yl]-6-oxo-5-(2-phenylacetamido)hexyl]prop-2-enamide (reversible inhibitor) [Cavia porcellus, Homo sapiens]; N-[(5S)-6-[4-(6-nitropyridin-3-yl)piperazin-1-yl]-6-oxo-5-(2-phenylacetamido)hexyl]prop-2-enamide [Mus musculus]; N-[(5S)-6-[4-(6-nitropyridin-3-yl)piperazin-1-yl]-6-oxo-5-[(phenylcarbamoyl)amino]hexyl]prop-2-enamide [Cavia porcellus, Homo sapiens]; N-[(5S)-6-[4-(6-tert-butylpyridin-2-yl)piperazin-1-yl]-6-oxo-5-(2-phenylacetamido)hexyl]prop-2-enamide [Cavia porcellus, Homo sapiens]; N-[(5S)-6-[4-[(4-fluorophenyl)methyl]piperazin-1-yl]-6-oxo-5-(2-phenylacetamido)hexyl]prop-2-enamide [Cavia porcellus, Homo sapiens]; N-[(5S)-6-[4-[5-(dimethylamino)naphthalene-1-sulfonyl]piperazin-1-yl]-6-oxo-5-(2-phenylacetamido)hexyl]prop-2-enamide [Cavia porcellus, Homo sapiens]; N-[(5S)-6-[4-[6-(2-fluoroethoxy)pyridin-2-yl]piperazin-1-yl]-6-oxo-5-(2-phenylacetamido)hexyl]prop-2-enamide [Cavia porcellus, Homo sapiens]; tert-butyl 4-(4-fluorobenzoyl)piperazine-1-carboxylate [Cavia porcellus, Homo sapiens]; tert-butyl 4-(4-nitrobenzoyl)piperazine-1-carboxylate [Cavia porcellus, Homo sapiens]; tert-butyl 4-(6-chloropyridine-2-carbonyl)piperazine-1-carboxylate [Cavia porcellus, Homo sapiens]
Inhibitors (-): tert-butyl 4-(6-fluoropyridin-2-yl)piperazine-1-carboxylate [Cavia porcellus, Homo sapiens]; tert-butyl 4-(6-fluoropyridin-3-yl)piperazine-1-carboxylate [Cavia porcellus, Homo sapiens]; tert-butyl 4-(6-iodopyridin-2-yl)piperazine-1-carboxylate [Cavia porcellus, Homo sapiens]; tert-butyl 4-(6-nitropyridin-2-yl)piperazine-1-carboxylate [Cavia porcellus, Homo sapiens]; tert-butyl 4-(6-phenylpyridin-2-yl)piperazine-1-carboxylate [Cavia porcellus, Homo sapiens]; tert-butyl 4-(6-tert-butylpyridin-2-yl)piperazine-1-carboxylate [Cavia porcellus, Homo sapiens]; tert-butyl 4-(pyridin-3-yl)piperazine-1-carboxylate [Cavia porcellus, Homo sapiens]; tert-butyl 4-[(4-fluorophenyl)methyl]piperazine-1-carboxylate [Cavia porcellus, Homo sapiens]; tert-butyl 4-[6-(2-fluoroethoxy)pyridin-2-yl]piperazine-1-carboxylate [Cavia porcellus, Homo sapiens]; tert-butyl 4-[6-(methoxycarbonyl)pyridin-3-yl]piperazine-1-carboxylate [Cavia porcellus, Homo sapiens]; tert-butyl 4-[6-(trifluoromethyl)pyridin-3-yl]piperazine-1-carboxylate [Cavia porcellus, Homo sapiens]
Ki: inhibition kinetics [Homo sapiens, Cavia porcellus, Mus musculus]
IC50: 0.00009 mM for N-[(5S)-6-oxo-5-(2-phenylacetamido)-6-[4-(pyridin-3-yl)piperazin-1-yl]hexyl]prop-2-enamide (pH 6.5, 30°C) [Homo sapiens]; 0.0001 mM for N-[(5S)-6-[4-(6-nitropyridin-2-yl)piperazin-1-yl]-6-oxo-5-(2-phenylacetamido)hexyl]prop-2-enamide (pH 6.5, 30°C) [Homo sapiens]; 0.00011 mM for N-[(5S)-6-[4-(6-fluoropyridin-2-yl)piperazin-1-yl]-6-oxo-5-(2-phenylacetamido)hexyl]prop-2-enamide (pH 6.5, 30°C) [Homo sapiens]; 0.00014 mM for N-[(5S)-6-[4-(6-iodopyridin-2-yl)piperazin-1-yl]-6-oxo-5-(2-phenylacetamido)hexyl]prop-2-enamide (pH 6.5, 30°C) [Homo sapiens]; 0.00017 mM for N-[(5S)-6-[4-(6-tert-butylpyridin-2-yl)piperazin-1-yl]-6-oxo-5-(2-phenylacetamido)hexyl]prop-2-enamide (pH 6.5, 30°C) [Homo sapiens]; 0.00018 mM for N-[(5S)-6-[4-(6-chloropyridin-2-yl)piperazin-1-yl]-6-oxo-5-(2-phenylacetamido)hexyl]prop-2-enamide (pH 6.5, 30°C) [Homo sapiens]; 0.0002 mM for N-[(5S)-6-oxo-5-(2-phenylacetamido)-6-[4-(6-phenylpyridin-2-yl)piperazin-1-yl]hexyl]prop-2-enamide (pH 6.5, 30°C) [Homo sapiens]; 0.00022 mM for N-[(5S)-6-[4-(6-bromopyridin-2-yl)piperazin-1-yl]-6-oxo-5-(2-phenylacetamido)hexyl]prop-2-enamide (pH 6.5, 30°C) [Homo sapiens]; 0.00031 mM for N-[(5S)-6-[4-(6-methylpyridin-2-yl)piperazin-1-yl]-6-oxo-5-(2-phenylacetamido)hexyl]prop-2-enamide (pH 6.5, 30°C) [Homo sapiens]; 0.00034 mM for N-[(5S)-6-oxo-5-(2-phenylacetamido)-6-[4-(pyridin-2-yl)piperazin-1-yl]hexyl]prop-2-enamide (pH 6.5, 30°C) [Homo sapiens]; 0.00039 mM for N-[(5S)-6-[4-[6-(2-fluoroethoxy)pyridin-2-yl]piperazin-1-yl]-6-oxo-5-(2-phenylacetamido)hexyl]prop-2-enamide (pH 6.5, 30°C) [Homo sapiens]
KM: kinetics of Z-Glu(HMC)-Gly-OH hydrolysis [Homo sapiens, Cavia porcellus, Mus musculus]
Function: active-site titration using N-[(5S)-6-[4-(6-nitropyridin-3-yl)piperazin-1-yl]-6-oxo-5-(2-phenylacetamido)hexyl]prop-2-enamide and Z-Glu(HMC)-Gly-OH [Homo sapiens]; docking study and homology structure molecular modeling using the crystal structure of homologous hTGase 2 (PDB ID 2Q3Z) as template [Cavia porcellus]; physiological function (transglutaminase 2 (TGase 2)-catalyzed transamidation represents an important post-translational mechanism for protein modification with implications in physiological and pathophysiological conditions, including fibrotic and neoplastic processes) [Homo sapiens, Cavia porcellus]
Source tissue: A-375 cell [Homo sapiens]; MeWo cell [Homo sapiens]
pH optimum: 6.5 (assay at) [Homo sapiens, Cavia porcellus, Mus musculus]
Temperature optimum: 30 °C (assay at) [Homo sapiens, Cavia porcellus, Mus musculus]
Names used: factor XIIIa [Homo sapiens]; gpTGase 2 [Cavia porcellus]; hfXIIIa [Homo sapiens]; hTGase 1 [Homo sapiens]; hTGase 2 [Homo sapiens]; hTGase 3 [Homo sapiens]; hTGase 6 [Homo sapiens]; mTGase 2 [Mus musculus]; TGase [Homo sapiens]; TGase 1 [Homo sapiens]; TGase 2 [Homo sapiens, Cavia porcellus, Mus musculus]; Tgase 3 [Homo sapiens]; TGase 6 [Homo sapiens]; transglutaminase [Homo sapiens]; transglutaminase 1 [Homo sapiens]; transglutaminase 2 [Homo sapiens, Cavia porcellus, Mus musculus]; transglutaminase 3 [Homo sapiens]; transglutaminase 6 [Homo sapiens]

St-Jacques, A.; Rachel, N.; Curry, D.; Gillet, S.; Clouthier, C.; Keillor, J.; Pelletier, J.; Chica, R. Specificity of transglutaminase-catalyzed peptide synthesis (2016), J. Mol. Catal. B, 123, 53-61 .
Organisms: Cavia porcellus
Protein: Tgm2 (H0VXN6)
Reaction and mechanism: protein glutamine + alkylamine = protein N5-alkylglutamine + NH3 (the catalytic reaction follows a modified ping-pong mechanism in which a glutamine-containing protein or peptide, the acyl-donor substrate, reacts with the catalytic cysteine residue to form a thioester bond. The resulting covalent acyl-enzyme intermediate then reacts with a second substrate, the acyl-acceptor, to yield the isopeptide-containing product and free enzyme in a transamidation reaction. Substrate specificity of the enzyme, detailed overview)
Natural substrates and products: protein glutamine + alkylamine -> protein N5-alkylglutamine + NH3
Substrates and products: CBZ-D-Ala-coumarin-7-yl ester + hydroxylamine -> ?; CBZ-Gly-coumarin-7-yl ester + hydroxylamine -> ?; CBZ-Gly-GABA-coumarin-7-yl ester + hydroxylamine -> 7-hydroxycoumarin + ?; CBZ-Gly-NH2 + AlaNH2 -> ?; CBZ-Gly-NH2 + GlyNH2 -> ?; CBZ-Gly-NH2 + L-leucine methyl ester -> ?; CBZ-L-Ala-coumarin-7-yl ester + hydroxylamine -> ?; CBZ-Phe-GABA-coumarin-7-yl ester + hydroxylamine -> 7-hydroxycoumarin + ?; wild-type TG2 can catalyze synthesis of CBZ-protected dipeptides. Its donor substrate specificity is narrow, aromatic ester derivatives of Gly and D-Ala serve as donor substrates. A hydrophobic cavity formed by Trp332 and Phe334 dictates substrate specificity. TG2 enzymes exhibit broad specificity towards the acyl-acceptor substrate. Guinea pig liver transglutaminase (gTG2) catalyzes the cross-linking of peptides and proteins via the formation of gamma-glutamyl-epsilon-lysyl isopeptide bonds. gTG2-catalyzed peptide bond formation between various amino acid-derived donor and acceptor substrates is analyzed. gTG2 forms Gly-Xaa and D-Ala-Gly dipeptide products, confirming that the enzyme's natural transamidation activity can be co-opted for peptide synthesis, LC-MS analysis. An aromatic ester of Gly is the most efficient acyl-donor substrate tested, aromatic esters of D-Ala and L-Ala show 50fold lower reactivity or no reactivity, respectively. The native acyl-acceptor substrate is generally a lysine-containing protein or peptide, many nonnatural primary amines, such as glycinamide, and anilines, such as N,N-dimethyl-1,4-phenylenediamine, can also react. TG2 displays narrow specificity for its acyl-donor substrates. The side chain of a protein or peptide-bound L-Gln residue is the native substrate while the side chain of the similar amino acid L-Asn is not reactive. In addition to amides, gamma-glutamyl aromatic ester derivatives of L-Glu, such as Ncarbobenzyloxy-L-glutamyl(gamma-p-nitrophenyl ester)glycine, have also been shown to be acyl-donor substrates of TG2 and are used to measure the enzyme's activity. N-Carbobenzyloxyglycyl-coumarin-7-yl ester (CBZ-Gly-7HC), is also a donor substrate of TG2. Construction of acyl-enzyme intermediates, structure analysis, and structural basis, overview; N-CBZ-Glu-Gly + hydroxylamine -> CBZ-Glu-(gamma-monohydroxamate)-Gly + NH3
Metals and ions: Ca2+ (dependent on)
KM: kinetics
Function: molecular dynamics simulations are developed to model the binding modes of donor substrates in the gTG2 active site. The inability of gTG2 to efficiently catalyze peptide synthesis from donors containing alanine results from the narrow substrate binding tunnel, which prevents bulkier donors from adopting a catalytically productive binding mode. Molecular homology modeling of TG2 using the structure of inhibitor-complexed human enzyme as template (PDB ID: 2Q3Z). Donor substrate specificity of gTG2-catalyzed peptide synthesis, overview; physiological function (tissue transglutaminase (TG2) catalyzes the Ca2+-dependent cross-linking of peptides and proteins via the formation of gamma-glutamyl-epsilon-lysyl isopeptide bonds)
Source tissue: liver
pH optimum: 7 (assay at)
Temperature optimum: 37 °C (assay at)
Cloning: recombinant overexpression of His-tagged isozyme TG2 in Escherichia coli
Purification: recombinant His-tagged isozyme TG2 from Escherichia coli by nickel affinity chromatography and ultrafiltration
Application: synthesis (the enzyme can be a useful biocatalyst for the synthesis of desirable bioactive molecules)
Names used: gTG2; TG2; transglutaminase

Jin, M.; Huang, J.; Pei, Z.; Huang, J.; Gao, H.; Chang, Z. Purification and characterization of a high-salt-resistant microbial transglutaminase from Streptomyces mobaraensis (2016), J. Mol. Catal. B, 133, 6-11 .
Organisms: Streptomyces mobaraensis, Streptomyces mobaraensis TX
Protein: P81453 (collected from soil) [Streptomyces mobaraensis, Streptomyces mobaraensis TX]
Reaction and mechanism: protein glutamine + alkylamine = protein N5-alkylglutamine + NH3 (ping-pong mechanism) [Streptomyces mobaraensis]
Natural substrates and products: protein glutamine + alkylamine -> protein N5-alkylglutamine + NH3 [Streptomyces mobaraensis, Streptomyces mobaraensis TX]
Substrates and products: N-CBZ-Glu-Gly + hydroxylamine -> CBZ-Glu-(gamma-monohydroxamate)-Gly + NH3 [Streptomyces mobaraensis, Streptomyces mobaraensis TX]
Metals and ions: the enzyme is not affected by Cu2+ and Fe3+ [Streptomyces mobaraensis]; NaCl (purification of a high-salt resistent microbial transglutaminase, isozyme MTG-TX, 79.8% activity remaining) [Streptomyces mobaraensis]
Inhibitors (-): Cu2+ (strong inhibition) [Streptomyces mobaraensis]; Fe3+ (strong inhibition) [Streptomyces mobaraensis]; isozyme MTG-TX is not inhibited by Li+, Na+, K+, Ca2+, Mg2+, Ba2+, Mn2+, or the inhibitor phenylmethanesulfonyl fluoride (PMSF) [Streptomyces mobaraensis]; N-ethylmaleimide (strong inhibition) [Streptomyces mobaraensis]; Zn2+ (strong inhibition) [Streptomyces mobaraensis]
KM: 1.37 mM for hydroxylamine (pH 6.0, 37°C) [Streptomyces mobaraensis]; 23.12 mM for N-CBZ-Glu-Gly (pH 6.0, 37°C) [Streptomyces mobaraensis]
kcat: 1.83 s-1 for hydroxylamine (pH 6.0, 37°C) [Streptomyces mobaraensis]; 1.83 s-1 for N-CBZ-Glu-Gly (pH 6.0, 37°C) [Streptomyces mobaraensis]
kcat/KM: 0.079 mM-1 s-1 for N-CBZ-Glu-Gly (pH 6.0, 37°C) [Streptomyces mobaraensis]; 1.34 mM-1 s-1 for hydroxylamine (pH 6.0, 37°C) [Streptomyces mobaraensis]
Specific activity: 39.2 µmol/min/mg (purified extracellular isozyme MTG-TX, pH 6.0, 37°C) [Streptomyces mobaraensis]
Function: the enzyme shows a ping-pong mechanism [Streptomyces mobaraensis]
Localisation: extracellular [Streptomyces mobaraensis]
Subunits: x * 37816, mass spectrometry [Streptomyces mobaraensis]
pH optimum: 6 (isozyme MTG-TX) [Streptomyces mobaraensis]
pH range: 5-8 (activity range of isozyme MTG-TX) [Streptomyces mobaraensis]
Temperature optimum: 48 °C (isozyme MTG-TX) [Streptomyces mobaraensis]
Temperature range: 20-70 °C (activity range, profile overview) [Streptomyces mobaraensis]
pH stability: 5-10 (the high-salt resistent isozyme MTG-TX exhibits a broad range of pH and temperature stability) [Streptomyces mobaraensis]
Thermal stability: the high-salt resistent isozyme MTG-TX exhibits a broad range of pH and temperature stability [Streptomyces mobaraensis]
Purification: purification of extracellular high-salt resistent microbial transglutaminase, isozyme MTG-TX, by ethanol precipitation, cation exchange chromatography, hydrophobic interaction chromatography, and gel filtration, method optimization, overview [Streptomyces mobaraensis]
Application: food industry (transglutaminase MTG-TX can be used in food-related applications in salty environment, e.g. bacon or seafood) [Streptomyces mobaraensis]
Names used: microbial transglutaminase [Streptomyces mobaraensis]; MTG-TX [Streptomyces mobaraensis]

Li, H.; Zhang, T.; Li, J.; Li, H.; Xu, Y.; Yu, J. Expression of Zea mays transglutaminase in Pichia pastoris under different promoters and its impact on properties of acidified milk protein concentrate gel (2019), J. Sci. Food Agric., 99, 4518-4523 .
Organisms: Zea mays
Natural substrates and products: protein glutamine + alkylamine -> protein N5-alkylglutamine + NH3
Substrates and products: casein glutamine + hydroxylamine -> casein N5-hydroxyglutamine + NH3; N-CBZ-Glu-Gly + hydroxylamine -> CBZ-Glu-(gamma-monohydroxamate)-Gly + NH3
Metals and ions: Ca2+ (required)
Specific activity: 0.32 µmol/min/mg (recombinant wild-type enzyme, about, pH 7.0, 30°C); 0.889 µmol/min/mg (recombinant engineered and optimized enzyme, pH 7.0, 30°C)
Function: physiological function (transglutaminase (TGase) catalyzes post-translational modification of proteins by gamma-glutamyl-epsilon-lysine chain links, covalent conjugation of polyamines, and deamidation. Analysis of cross-linking effect of recombinant TGZ on the properties of acid-induced milk protein concentrate (MPC) gel)
pH optimum: 7 (assay at)
Temperature optimum: 30 °C (assay at)
Cloning: gene tgz, recombinant expression of wild-type and codon-optimized enzyme in Pichia pastoris strain GS115 under control of two different promoter types, PFLD1 and PTEF1. Higher expression of TGZ is obtained under the induction of PFLD1
Purification: recombinant expression of wild-type and codon-optimized, engineered enzymes from Pichia pastoris strain GS115 by ultrafiltration, gel filtration, anion exchange chromatography, and a second step of gel filtration
Application: biotechnology (enzyme TGZ treatment effectively improves the textural properties of milk protein concentrate (MPC) gel at strength level and water-holding capacity. Optimal texture of MPC gel is achieved after TGZ treatment using 2 U/g TGZ for 2 h at 35°C and pH 7.0, method evaluation and optimization, overview)
Names used: TGase; TGZ; transglutaminase